Pathway figure: PPI network of DEG-encoding proteins in the comparison of T1_64 vs
Paper: Accurate Long-Read RNA Sequencing Analysis Reveals the Key Pathways and Candidate Genes under Drought Stress in the Seed Germination Stage in Faba Bean. Xin Wen, et al. Int J Mol Sci. 2024 Aug;25(16). PMC11354372, F4

Caption: PPI network of DEG-encoding proteins in the comparison of T1_64 vs. T2_64 and their metabolism pathways. (A) PPI network. (B,C) The metabolic pathway of proteins presented in (A). The proteins represented by the numbers and the corresponding DEGs are as following: 8, Acylpyruvase FAHD1 (DN29210_c0_g1); 9, Glutaryl-CoA dehydrogenase (DN10493_c0_g1); 10, 2-oxoisovalerate dehydrogenase subunit alpha (DN8352_c0_g1); 12, ATP phosphoribosyltransferase (DN8533_c0_g1); 13, Enoyl-CoA hydratase isomerase (DN17039_c0_g1); 16, 3-hydroxyacyl-CoA dehydrogenase (DN1575_c0_g1); 17, Beta subunit of succinyl-CoA synthetase (DN6507_c0_g1); 18, Serine--glyoxylate transaminase (DN12086_c0_g1); 19, Xylose isomerase (DN6129_c0_g1); 20, aldehyde dehydrogenase (DN5655_c0_g1); 21, Glucose-6-phosphate 1-dehydrogenase-like protein (DN5379_c0_g1); 23, Methylmalonate-semialdehyde dehydrogenase (DN3548_c0_g1); 24, Succinate dehydrogenase iron-sulfur protein (DN20413_c0_g1); 25, Fumarylacetoacetase (DN12509_c0_g1); 26, 2-isopropylmalate synthase (DN9688_c0_g1); 27, Aldehyde dehydrogenase-like protein (DN11266_c0_g1); 28, Isopropylmalate isomerase (DN6118_c0_g1); 30, Raffinose synthase (DN1127_c0_g1); 31, Alpha-galactosidase (DN11206_c0_g1); 32, UTP-glucose-1-phosphate uridylyltransferase (DN19804_c0_g1); 33, Phosphoglucomutase (DN 4147_c0_g1); 34, 6-phosphofructokinase (DN6027_c0_g1); 35, Ribose-5-phosphate isomerase (DN13680_c0_g1); 36, Fructose-bisphosphate aldolase (DN11132_c0_g1); 37, Transaldolase (DN15076_c0_g1); 38, Fructose-bisphosphate aldolase (DN15560_c0_g1); 39, Mannose-1-phosphate guanyltransferase (DN10457_c0_g1); 40, Hexokinase (DN8762_c0_g1); 41, Fructokinase (DN31004_c0_g1); 42, Triosephosphate isomerase (DN15197_c0_g1); 43, Fructose-1-6-bisphosphatase (DN12702_c0_g1); 44, S-adenosylmethionine synthase (DN7416_c0_g1); 45, Cystathionine beta-synthase (DN11468_c0_g1); 46, Cystathionine gamma-synthase (DN3979_c0_g1); 47, Aspartate aminotransferase (DN8046_c0_g1); 48, Dihydrodipicolinate synthetase (DN16601_c0_g1); 49, Ornithine carbamoyltransferase Arg3 (DN14919_c0_g1); 50, Citrate synthase (DN6030_c0_g1); 51, THR1-homoserine kinase (DN9888_c0_g1); 52, Tryptophan synthase (DN7405_c0_g1); 53, Serine hydroxymethyltransferase (DN7026_c0_g1); 54, Saccharopine dehydrogenase (DN7130_c0_g1); 55, Aconitate hydratase 1 (DN244_c0_g1); and 56, Pyruvate kinase (DN5157_c0_g1). The red and green numbers indicate that the DEGs are up-regulated or down-regulated, respectively. Solid arrows refer to pathways with one reaction, and dashed arrows represent a multistep reaction
